Coenzyme A biosynthesis in Methylacidiphilum infernorum (isolate V4) (Methylokorus infernorum (strain V4))

Class: Cofactor biosynthesis

Sub-pathway: CoA from (R)-pantothenate
Step 1 of 5: Type III pantothenate kinase, gene coaX (Minf_1704), UniProt B3DWU5, EC 2.7.1.33
  (R)-pantothenate + ATP = (R)-4'-phosphopantothenate + ADP + H(+) [RHEA:16373]
  Cofactors: NH4(+), K(+)
  Location: Cytoplasm
  Function: Catalyzes the phosphorylation of pantothenate (Pan), the first step in CoA biosynthesis.
  Evidence for the pathway: by sequence model
Step 4 of 5: Phosphopantetheine adenylyltransferase, gene coaD (Minf_0425), UniProt B3DYW1, EC 2.7.7.3
  (R)-4'-phosphopantetheine + ATP + H(+) = 3'-dephospho-CoA + diphosphate [RHEA:19801]
  Cofactors: Mg(2+)
  Location: Cytoplasm
  Evidence for the pathway: by sequence model
